MUC4: pathway-derived functional interactions
Reactome functional interaction network. Organism: Homo sapiens.

MUC4 is acted on by [catalysis] A4GNT, B3GNT2, B3GNT3, B3GNT4, B3GNT5, B3GNT6, B3GNT7, B3GNT8, B4GALT5, C1GALT1, C1GALT1C1, CHST4, GALNT1, GALNT10, GALNT11, GALNT12, GALNT13, GALNT14, GALNT15, GALNT2, GALNT3, GALNT4, GALNT5, GALNT6, GALNT7, GALNT8, GALNT9, GCNT1, GCNT3, GCNT4, ST3GAL1, ST3GAL2, ST3GAL3, ST3GAL4, ST6GAL1, ST6GALNAC2, ST6GALNAC4.
MUC4 is functionally linked, without direction, to [same complex, shared input] CLEC10A.